# TONSL
Organism: Homo sapiens

Complexes listed under this subunit:
- FLAG-MMS22L: MMS22L, TONSL [Compleat; PMID 21055984]